An enzyme

This enzyme is Transferred to 1.8.1.13.
EC 1.6.4.9
Class: Oxidoreductases > Acting on NADH or NADPH > With a disulfide as acceptor (deleted sub-subclass)

## Comment
  Transferred entry: bis-gamma-glutamylcystine reductase (NADPH). Now EC 1.8.1.13, bis-gamma-glutamylcystine reductase

## History
  EC 1.6.4.9 created 1992, deleted 2002
